A lipid-related gene of Mus musculus (LIPID MAPS Proteome Database).

Function: Involved in the costimulatory signal essential for T- cell receptor (TCR)-mediated T-cell activation. Its binding to DPP4 induces T-cell proliferation and NF-kappa-B activation in a T-cell receptor/CD3-dependent manner. May act as a scaffolding protein within caveolar membranes. Interacts directly with G- protein alpha subunits and can functionally regulate their activity. Forms a stable heterooligomeric complex with CAV2 that targets to lipid rafts and drives caveolae formation. Recruits CTNNB1 to caveolar membranes and may regulate CTNNB1-mediated signaling through the Wnt pathway. {ECO:0000269 PubMed:10816572}.
Ptm: Phosphorylated at Tyr-14 by ABL1 in response to oxidative stress. {ECO:0000269 PubMed:12036959, ECO:0000269 PubMed:12531427}.
Ptm: The N-terminus of both isoforms are blocked.
Similarity: Belongs to the caveolin family. {ECO:0000305}.
Subcellular Location: Golgi apparatus membrane {ECO:0000250}; Peripheral membrane protein {ECO:0000250}. Cell membrane {ECO:0000250}; Peripheral membrane protein {ECO:0000250}. Membrane, caveola {ECO:0000269 PubMed:21610094}; Peripheral membrane protein {ECO:0000269 PubMed:21610094}. Membrane raft {ECO:0000250}. Note=Colocalized with DPP4 in membrane rafts. Potential hairpin-like structure in the membrane. Membrane protein of caveolae (By similarity). {ECO:0000250}.
Subunit: Homooligomer (By similarity). Interacts (via the N- terminus) with DPP4; the interaction is direct (By similarity). Forms a stable heterooligomeric complex with CAV2 that targets to lipid rafts and drives caveolae formation. Interacts with BMX, BTK, CTNNB1, CDH1, GLIPR2, JUP, NOSTRIN, SNAP25 and STX1A. Interacts with SLC7A9 (By similarity). Interacts with PACSIN2. {ECO:0000250, ECO:0000269 PubMed:21610094}.
KEGG pathways: Proteoglycans in cancer
GO function: peptidase activator activity (IMP); structural molecule activity (IEA)
GO process: MAPK cascade (IMP); T cell costimulation (ISS); angiogenesis (IGI); apoptotic signaling pathway (IEA); calcium ion homeostasis (IMP); calcium ion transport (IMP); caveola assembly (IMP); caveolin-mediated endocytosis (IEA); cellular calcium ion homeostasis (IMP); cellular response to hyperoxia (IEA); cellular response to starvation (IEA); cholesterol homeostasis (IMP); cytosolic calcium ion homeostasis (IEA); endocytosis (TAS); inactivation of MAPK activity (IMP); lactation (IMP); lipid storage (IMP); mammary gland development (IMP); mammary gland involution (IMP); membrane depolarization (IMP); negative regulation of BMP signaling pathway (IEA); negative regulation of JAK-STAT cascade (IDA); negative regulation of MAP kinase activity (IMP); negative regulation of MAPK cascade (IMP); negative regulation of anoikis (IMP); negative regulation of canonical Wnt signaling pathway (IDA); negative regulation of cell proliferation (IMP); negative regulation of cytokine-mediated signaling pathway (IMP); negative regulation of endothelial cell proliferation (IMP); negative regulation of epithelial cell differentiation (IMP); negative regulation of nitric oxide biosynthetic process (IMP); negative regulation of nitric-oxide synthase activity (IMP); negative regulation of peptidyl-serine phosphorylation (IEA); negative regulation of pinocytosis (IEA); negative regulation of protein binding (IEA); negative regulation of protein ubiquitination (IMP); negative regulation of signal transduction (IDA); negative regulation of transcription from RNA polymerase II promoter (IDA); negative regulation of tyrosine phosphorylation of Stat5 protein (IDA); nitric oxide homeostasis (IMP); positive regulation of calcium ion transport into cytosol (IDA); positive regulation of canonical Wnt signaling pathway (IEA); positive regulation of extrinsic apoptotic signaling pathway (IEA); positive regulation of intrinsic apoptotic signaling pathway (IEA); positive regulation of metalloenzyme activity (IMP); positive regulation of peptidase activity (IMP); positive regulation of peptidyl-serine phosphorylation (IEA); positive regulation of vasoconstriction (IMP); protein homooligomerization (IDA); protein localization (IMP); protein oligomerization (IDA); receptor internalization involved in canonical Wnt signaling pathway (IEA); regulation of blood coagulation (IEA); regulation of fatty acid metabolic process (IMP); regulation of peptidase activity (IMP); regulation of smooth muscle contraction (IMP); regulation of the force of heart contraction (IMP); regulation of the force of heart contraction by chemical signal (IGI); response to calcium ion (IDA); response to estrogen (IDA); response to hypoxia (IMP); response to ischemia (IMP); response to progesterone (ISO); skeletal muscle tissue development (IMP); triglyceride metabolic process (IMP); vasculogenesis (IMP); vasoconstriction (IMP); vesicle organization (IEA)
GO component: Golgi apparatus (IDA); Golgi membrane (ISS); acrosomal membrane (IDA); apical plasma membrane (IEA); basolateral plasma membrane (IEA); caveola (ISS); cell cortex (IDA); cilium (IDA); cytoplasmic vesicle (ISO); endoplasmic reticulum (ISS); endosome (ISS); integral component of membrane (IDA); integral component of plasma membrane (IDA); membrane (IDA); membrane raft (IDA); perinuclear region of cytoplasm (IDA); plasma membrane (IDA); protein complex (IPI)
Domains: Caveolin; Caveolin, conserved site; Caveolin_1

The entry described above is Cav1, caveolin 1, caveolae protein (Mus musculus).